Organism: Kluyveromyces lactis (strain ATCC 8585 / CBS 2359 / DSM 70799 / NBRC 1267 / NRRL Y-1140 / WM37) (Yeast) (Candida sphaerica)

Sub-pathway: dUMP from dCTP (dUTP route)
Step 2 of 2: Deoxyuridine 5'-triphosphate nucleotidohydrolase, gene DUT1 (KLLA0D15697g), UniProt Q6CQN7, EC 3.6.1.23
  dUTP + H2O => dUMP + diphosphate + H(+) [RHEA:10248]
  Cofactors: Mg(2+)
  Function: Involved in nucleotide metabolism via production of dUMP, the immediate precursor of thymidine nucleotides, and decreases the intracellular concentration of dUTP so that uracil cannot be incorporated into DNA.

Pathway: dUMP biosynthesis (pyrimidine metabolism) in Kluyveromyces lactis (strain ATCC 8585 / CBS 2359 / DSM 70799 / NBRC 1267 / NRRL Y-1140 / WM37) (Yeast) (Candida sphaerica).
